UMP biosynthesis via de novo pathway in Geobacter metallireducens (strain ATCC 53774 / DSM 7210 / GS-15)

Class: Pyrimidine metabolism

Sub-pathway: (S)-dihydroorotate from bicarbonate
Step 2 of 3: Aspartate carbamoyltransferase catalytic subunit, gene pyrB (Gmet_1769), UniProt Q39US4, EC 2.1.3.2
  carbamoyl phosphate + L-aspartate = N-carbamoyl-L-aspartate + phosphate + H(+) [RHEA:20013]
  Evidence for the pathway: by sequence model
Step 3 of 3: Dihydroorotase, gene pyrC (Gmet_1770), UniProt Q39US3, EC 3.5.2.3
  (S)-dihydroorotate + H2O = N-carbamoyl-L-aspartate + H(+) [RHEA:24296]
  Cofactors: Zn(2+)
  Evidence for the pathway: by sequence model

Sub-pathway: orotate from (S)-dihydroorotate (NAD(+) route)
Step 1 of 1: Dihydroorotate dehydrogenase B (NAD(+)), catalytic subunit, gene pyrD (Gmet_1841), UniProt Q39UK4, EC 1.3.1.14
  (S)-dihydroorotate + NAD(+) = orotate + NADH + H(+) [RHEA:13513]
  Cofactors: FMN
  Location: Cytoplasm

Sub-pathway: UMP from orotate
Step 2 of 2: Orotidine 5'-phosphate decarboxylase, gene pyrF (Gmet_1355), UniProt Q39VY5, EC 4.1.1.23
  orotidine 5'-phosphate + H(+) = UMP + CO2 [RHEA:11596]
  Function: Catalyzes the decarboxylation of orotidine 5'-monophosphate (OMP) to uridine 5'-monophosphate (UMP).
  Evidence for the pathway: by sequence model
